MNXR130672: phosphodiesterase I

Reaction: adenosine + AMP = Adenylyl-3',5'-adenosine + H2O
Not balanced or not checked.
Compounds:
- adenosine (MNXM1105760; chebi:16335), C10H13N5O4, charge 0, SMILES NC1=NC=NC2=C1N=CN2[C@@H]1O[C@H](CO)[C@@H](O)[C@H]1O
- AMP (MNXM728294; chebi:456215), C10H12N5O7P, charge -2, SMILES NC1=NC=NC2=C1N=CN2[C@@H]1O[C@H](COP(=O)([O-])[O-])[C@@H](O)[C@H]1O
- Adenylyl-3',5'-adenosine (MNXM166891; sabiorkM:26784)
- H2O (WATER; mnx:WATER), H2O, charge 0, SMILES [H]O[H]
EC numbers: 3.1.4.1 (phosphodiesterase I)

The same reaction in each source database:
- SABIO-RK 11642: H2O + Adenylyl-3',5'-adenosine = AMP + Adenosine
